Mill1 (MGI:MGI:2179988)
Organism: Mus musculus
Type: Gene Ontology causal activity model

Annotated activities:
- Mill1 has protein binding; input B2m [physical interaction: PMID 16920948]
Other statements:
- Mill1 (located in external side of plasma membrane) [direct assay: PMID 16920948]